Organism: Homo sapiens

Regulation collected from pathway and interaction resources:
1. CTCF (Transcriptional repressor CTCF) induces transcription of [this gene product] [DoRothEA-A, ORegAnno, PAZAR, DoRothEA confidence A; PMID 22951020]
2. ETV4 (ETS translocation variant 4) induces transcription of [this gene product] [HTRI, HTRIdb, DoRothEA confidence D; PMID 15611127]
3. FOXO3 (Forkhead box protein O3) induces transcription of [this gene product] [ExTRI, GEREDB, KEGG, SIGNOR, TRRUST, DoRothEA confidence A; PMID 17975019]
4. MYC (Myc proto-oncogene protein) induces transcription of [this gene product] [DoRothEA-A, HTRI, HTRIdb, RegNetwork, TRED, DoRothEA confidence A; PMID 12695333]
5. NR1I2 (Nuclear receptor subfamily 1 group I member 2) induces transcription of [this gene product] [HTRI, HTRIdb, DoRothEA confidence D; PMID 19129222]
6. Binding partners, no direction known: TRIP13 [HINT, HPRD, IntAct, SPIKE; PMID 26871637, 16189514]; UBTD2 [HINT, HuRI, IntAct; PMID 33961781, 32296183]

Intercellular roles and location: intracellular

Target: GALT
Identifier: P07902
Protein name: Galactose-1-phosphate uridylyltransferase